guanosine ribonucleotides de novo biosynthesis

Organism: Arabidopsis thaliana
Source: AraCyc PMN 17

Identifier: PWY-7221
Pathway class: Purine Riboucleotide De Novo Biosynthesis
Part of: superpathway of guanosine nucleotides de novo biosynthesis I; superpathway of purine nucleotides de novo biosynthesis I
Linked pathways: GDP -> guanosine deoxyribonucleotides de novo biosynthesis I; IMP -> Inosine-5'-phosphate Biosynthesis
References: PMID 2404765

Summary:
Supporting evidence for this pathway in Arabidopsis thaliana col: This pathway is on the list of Common Viridiplantae Pathways (CVP) generated for the COMET project, which includes pathways that are thought to be present in all or most Viridiplantae species including algae. All UPP pathways are automatically imported into databases regardless of Pathologic predictions. Summary from MetaCyc: The first purine nucleotide that is synthesized de novo is IMP. IMP is converted to XMP by the enzyme inosine 5'-monophosphate dehydrogenase, and the latter is converted to the first guanosine nucleotide, GMP, by the action of GMP synthetase, an enzyme that can use either glutamine or ammonia as substrate. GMP is phosphorylated to GDP and subsequently to GTP by the enzymes guanylate kinase and nucleoside diphosphate kinase, respectively. In bacterial systems genetic studies indicate that the majority of de novo purine biosynthetic genes are unlinked but may act as a single unit of regulation controlled by the `purR' repressor protein [PMID 2404765].

Steps:
1. IMP + H2O + NAD+ <=> XMP + NADH + H+ (EC 1.1.1.205; IMP-DEHYDROG-RXN)
   enzyme: IMP dehydrogenase, encoded by AT1G79470, AT1G16350
2. XMP + H2O + L-glutamine + ATP => 2 H+ + L-glutamate + GMP + pyrophosphate + AMP (EC 6.3.5.2; GMP-SYN-GLUT-RXN)
   enzyme: GMP synthase (glutamine-hydrolyzing), encoded by AT1G63660
3. ATP + GMP <=> ADP + GDP (EC 2.7.4.8; GUANYL-KIN-RXN)
   enzyme: guanylate kinase, encoded by AT3G06200, AT3G57550
   enzyme: guanylate kinase, encoded by AGK1 (AT2G41880); evidence: PMID 10632732. Note: The cDNA encoding a guanylate kinase (AGK) was isolated and partially characterized from Arabidopsis thaliana. The gene (At2g41880, AGK-1) was expressed in all tissues investigated but found to be especially high in roots and leaves. The molecular function of catalyzing the reversible Mg2+-dependent transfer of the terminal phosphoryl group from ATP to GMP, or dGMP was confirmed by recombinant expression of the gene in E. coli. In addition, the AGK-1 rescued a guanylate kinase deficient mutant of yeast [PMID 10632732].
4. ATP + GDP => ADP + GTP (EC 2.7.4.6; GDPKIN-RXN)
   enzyme: nucleoside-diphosphate kinase, encoded by AT5G63310; evidence: PMID 15465053, 15561724, 12506203, 15927941. Note: The cDNA encoding nucleoside diphosphate kinase 2 (AtNDK-2) was identified from Arabidopsis thaliana and recombinant expressed in E. coli. The molecular function of catalyzing the exchange transfer of a γ-phosphoryl group from a nucleoside triphosphate to a nucleoside diphosphate was confirmed with purified recombinant protein and the structure and mode of action demonstrated in the crystallized protein [PMID 15465053]. AtNDK-2 has been shown to be involved in the phytochrome mediated growth and developmental processes by interacting with the C-terminal domain of phytochrome A (PhyA) [PMID 15561724]. In addition AtNDK-2 takes part in cellular redox regulation by interacting with activated mitogen-activated protein kinases (MAPKs) conferring tolerance to environmental stresses such as reactive oxygen species (ROS) accumulation [PMID 12506203]. Furthermore, AtNDK-2 has been reported to be involved in auxin-regulated processes, particularly through the mediation of polar auxin transport [PMID 15927941].

Genes (12): AT1G79470, AT1G16350, AT1G63660, AT3G06200, AGK2, GK-1, NDPK2, AT4G23900, AT1G17410, AT4G23895, NDPK3, NDPK1
